ModelSEED biochemistry: EC 2.A.1

13 reactions.

Transport of citrate, extracellular (rxn05211): H+ [outside] + Citrate [outside] <=> H+ [inside] + Citrate [inside]. EC 2.A.1.6.-; BiGG CITt2, CITt2r, CITt6, U206; Rhea 32123, 32124, 32125, 32126; also called Transport of citrate; citrate reversible transport via symport; citrate transport in via proton symport; citrate transport in/out via proton symport
Transport of a-ketoglutarate, extracellular (rxn05493): 2-Oxoglutarate [outside] + H+ [outside] <=> 2-Oxoglutarate [inside] + H+ [inside]. EC 2.A.1.6.-; dG'0 0.0 +/- 1.1 kcal/mol (Group contribution); MetaCyc TRANS-RXN-23; BiGG AKGt2, AKGt2n, AKGt2r, AKGt2rpp, AKGt6, U213; Rhea 29011, 29012, 29013, 29014; also called 2-oxoglutarate reversible transport via symport; 2-oxoglutarate transport in via proton symport; 2-oxoglutarate transport via proton symport; 2-oxoglutarate:proton symport
Glycine betaine transport via proton symport, reversible (rxn05579): H+ [outside] + BET [outside] <=> H+ [inside] + BET [inside]. EC 2.A.1.6.-; MetaCyc TRANS-RXN-29A; BiGG GLYBt2pp, GLYBt2r, GLYBt6; Rhea 70679, 70680, 70681, 70682; also called Glycine betaine transport via proton symport; TRANS-RXN-29A.cp; betaine (glycine betaine) transport in/out via proton symport; glycine betaine:proton symport
TRANS-RXN-23.cp (rxn08095): 2-Oxoglutarate [outside] + H+ [outside] <=> 2-Oxoglutarate [inside] + H+ [inside]. EC 2.A.1.6.-; dG'0 0.0 +/- 1.1 kcal/mol (Group contribution); MetaCyc TRANS-RXN-23; BiGG AKGt2, AKGt2n, AKGt2r, AKGt2rpp, AKGt6, U213; Rhea 29011, 29012, 29013, 29014; also called 2-oxoglutarate reversible transport via symport; 2-oxoglutarate transport in via proton symport; 2-oxoglutarate transport via proton symport; 2-oxoglutarate:proton symport; obsolete duplicate of rxn05493, rxn09827
TRANS-RXN-29A.cp (rxn08638): H+ [outside] + BET [outside] <=> H+ [inside] + BET [inside]. EC 2.A.1.6.-; MetaCyc TRANS-RXN-29A; BiGG GLYBt2pp, GLYBt2r, GLYBt6; Rhea 70679, 70680, 70681, 70682; also called Glycine betaine transport via proton symport; Glycine betaine transport via proton symport, reversible; betaine (glycine betaine) transport in/out via proton symport; glycine betaine:proton symport; obsolete duplicate of rxn05579
2-oxoglutarate nuclear transport via proton symport (rxn09827): 2-Oxoglutarate [inside] + H+ [inside] <=> 2-Oxoglutarate [outside] + H+ [outside]. EC 2.A.1.6.-; dG'0 0.0 +/- 1.1 kcal/mol (Group contribution); MetaCyc TRANS-RXN-23; BiGG AKGt2, AKGt2n, AKGt2r, AKGt2rpp, AKGt6, U213; Rhea 29011, 29012, 29013, 29014; also called 2-oxoglutarate reversible transport via symport; 2-oxoglutarate transport in via proton symport; 2-oxoglutarate transport via proton symport; 2-oxoglutarate:proton symport; obsolete duplicate of rxn05493, rxn08095
citrate transport in via proton symport (rxn12792): H+ [outside] + Citrate [outside] <=> H+ [inside] + Citrate [inside]. EC 2.A.1.6.-; BiGG CITt2, CITt2r, CITt6, U206; Rhea 32123, 32124, 32125, 32126; also called Transport of citrate; citrate reversible transport via symport; citrate transport in/out via proton symport; citrate uptake; obsolete duplicate of rxn05211
acetate reversible transport via proton symport (rxn05488): Acetate [outside] + H+ [outside] <=> Acetate [inside] + H+ [inside]. EC 2.A.1.13.-; MetaCyc TRANS-RXN0-571; BiGG ACt2pp, ACt2r, ACt2rpp, ACt6, ADY2, BPH1; also called acetate transport in via proton symport; acetate transport in/out via proton symport; acetate:proton symport; acetatereversibletransportviaprotonsymport
acetate reversible transport via proton symport (periplasm) (rxn08061): Acetate [outside] + H+ [outside] <=> Acetate [inside] + H+ [inside]. EC 2.A.1.13.-; MetaCyc TRANS-RXN0-571; BiGG ACt2pp, ACt2r, ACt2rpp, ACt6, ADY2, BPH1; also called acetate reversible transport via proton symport; acetate transport in via proton symport; acetate transport in/out via proton symport; acetate:proton symport; obsolete duplicate of rxn05488
D-glucuronate transport via proton symport, reversible (rxn05574): H+ [outside] + Glucuronate [outside] <=> H+ [inside] + Glucuronate [inside]. EC 2.A.1.14.-; BiGG GLCURt2, GLCURt2r, GLCURt2rpp; Rhea 28955, 28956, 28957, 28958; also called glucuronate transport in via proton symport
D-galacturonate transport via proton symport, reversible (rxn05673): H+ [outside] + D-Galacturonate [outside] <=> H+ [inside] + D-Galacturonate [inside]. EC 2.A.1.14.-; MetaCyc TRANS-RXN-123; BiGG GALURt2, GALURt2r, GALURt2rpp; Rhea 29295, 29296, 29297, 29298; also called D-galacturonate:proton symport; Transport of D-galacturonate; galacturonate transport in via proton symport
Transport of D-galacturonate (rxn08588): H+ [outside] + D-Galacturonate [outside] <=> H+ [inside] + D-Galacturonate [inside]. EC 2.A.1.14.-; MetaCyc TRANS-RXN-123; BiGG GALURt2, GALURt2r, GALURt2rpp; Rhea 29295, 29296, 29297, 29298; also called D-galacturonate transport via proton symport, reversible; D-galacturonate:proton symport; galacturonate transport in via proton symport; obsolete duplicate of rxn05673
D-glucuronate transport via proton symport, reversible (periplasm) (rxn08622): H+ [outside] + Glucuronate [outside] <=> H+ [inside] + Glucuronate [inside]. EC 2.A.1.14.-; BiGG GLCURt2, GLCURt2r, GLCURt2rpp; Rhea 28955, 28956, 28957, 28958; also called D-glucuronate transport via proton symport, reversible; glucuronate transport in via proton symport; obsolete duplicate of rxn05574